A KEGG reference pathway (all organisms)

[Interactions and regulation]
HD has lost its interaction with REST.
The complex of REST + RCOR1 + SIN3A + HDAC1_2 represses expression of BDNF.
HD has lost its interaction with the complex of CLTA/CLTB/CLTC + AP2A group (AP2A, AP2B1, AP2M1, AP2S1) + HIP1.
HD activates JNK.
JNK inhibits KIF5/KLC by phosphorylation.
HD has lost its interaction with HIP1.
The complex of HIP1 + IFT57 + CASP8 activates CASP3.
The complex of CREB1/CREB3/CREB5 + HD + TAF4 has lost its interaction with PPARGC1A.
PPARGC1A has lost its interaction with TFAM, NRF1, SOD1, SOD2 and gpx.
HD inhibits STX1A.
STX1A inhibits CACNA1B.
The complex of HD + TP53 induces expression of BAX and BBC3.
L-Glutamate activates GRM5, GRIN1/GRIN2B and GRIA1 group (GRIA1, GRIA2, GRIA3, GRIA4).
GRM5 activates GNAQ.
GNAQ activates PLCB.
PLCB activates D-myo-Inositol 1,4,5-trisphosphate.
D-myo-Inositol 1,4,5-trisphosphate activates ITPR1.
DLG4 activates GRIN1/GRIN2B.
Calcium cation activates TGM2.
HD activates ITPR1.
HD inhibits SDHA group (SDHA, SDHB, SDHC, SDHD) and UQCRFS1 group (UQCRFS1, CYTB, CYC1, QCR1, QCR2, QCR6, QCR7, QCR8, QCR9, QCR10).
HD indirectly inhibits KCNJ10.
The complex of ERN1 + TRAF2 activates MAP3K5.
MAP3K5 activates MAP2K7.
MAP2K7 activates JNK by phosphorylation.
HD activates MAP3K10.
HD inhibits the complex of PSMA6 group (PSMA6, PSMA2, PSMA4, PSMA7, PSMA5, PSMA1, PSMA3, PSMB6, PSMB7, PSMB3, PSMB2, PSMB5, PSMB1, PSMB4) + PSMC2 group (PSMC2, PSMC1, PSMC4, PSMC6, PSMC3, PSMC5, PSMD2, PSMD1, PSMD3, PSMD9, PSMD12, PSMD11, PSMD6, PSMD7, PSMD13, PSMD4, PSMD14, PSMD8, RPN13, SHFM1).
MAP3K10 activates MAP2K7 by phosphorylation.
CYC activates CASP9.
CASP9 activates CASP3.
APAF1 activates CASP9.
MTOR inhibits the complex of ULK1/ULK2 + ATG13 + RB1CC1 + ATG101 by phosphorylation.
AMBRA1 activates BECN by phosphorylation.
HD inhibits BECN.
ATG2 binds WIPI1_2.
RB1CC1 activates the complex of BECN + PIK3R4 + NRBF2 + PIK3C3 + ATG14L by phosphorylation.
The complex of BECN + PIK3R4 + NRBF2 + PIK3C3 + ATG14L activates 1-Phosphatidyl-1D-myo-inositol 3-phosphate.
1-Phosphatidyl-1D-myo-inositol 3-phosphate activates WIPI1_2.

[Orthologs on the map]
succinate dehydrogenase (ubiquinone) flavoprotein subunit (SDHA, SDH1, K00234) [EC 1.3.5.1]: human SDHA; budding yeast SDH9, SDH1
succinate dehydrogenase (ubiquinone) iron-sulfur subunit (SDHB, SDH2, K00235) [EC 1.3.5.1]: human SDHB; budding yeast SDH2
succinate dehydrogenase (ubiquinone) cytochrome b560 subunit (SDHC, SDH3, K00236): human SDHC; budding yeast SDH3, SHH3
succinate dehydrogenase (ubiquinone) membrane anchor subunit (SDHD, SDH4, K00237): human SDHD; budding yeast SDH4, SHH4
ubiquinol-cytochrome c reductase iron-sulfur subunit (UQCRFS1, RIP1, K00411) [EC 7.1.1.8]: human UQCRFS1; budding yeast RIP1
ubiquinol-cytochrome c reductase cytochrome b subunit (CYTB, petB, K00412): human MT-CYB; budding yeast COB, BI2, BI3, BI4
ubiquinol-cytochrome c reductase cytochrome c1 subunit (CYC1, CYT1, K00413): human CYC1; budding yeast CYT1
ubiquinol-cytochrome c reductase core subunit 1 (QCR1, UQCRC1, K00414): human UQCRC1; budding yeast COR1
ubiquinol-cytochrome c reductase core subunit 2 (QCR2, UQCRC2, K00415): human UQCRC2; budding yeast QCR2
ubiquinol-cytochrome c reductase subunit 6 (QCR6, UQCRH, K00416): human UQCRHL, UQCRH; budding yeast QCR6
ubiquinol-cytochrome c reductase subunit 7 (QCR7, UQCRB, K00417): human UQCRB; budding yeast QCR7
ubiquinol-cytochrome c reductase subunit 8 (QCR8, UQCRQ, K00418): human UQCRQ; budding yeast QCR8
ubiquinol-cytochrome c reductase subunit 9 (QCR9, UCRC, K00419): human UQCR10; budding yeast QCR9
ubiquinol-cytochrome c reductase subunit 10 (QCR10, UQCR, K00420): human UQCR11; budding yeast QCR10
glutathione peroxidase (gpx, btuE, K00432) [EC 1.11.1.9]: human GPX6, GPX1, GPX2, GPX3, GPX5, GPX7, GPX8; E. coli btuE
phosphatidylinositol 3-kinase (PIK3C3, VPS34, K00914) [EC 2.7.1.137]: human PIK3C3; budding yeast VPS34
apoptotic protease-activating factor (APAF1, K02084): human APAF1
F-type H+-transporting ATPase subunit 8 (ATPeF08, MTATP8, K02125): human MT-ATP8; budding yeast ATP8
F-type H+-transporting ATPase subunit a (ATPeF0A, MTATP6, K02126): human MT-ATP6; budding yeast ATP6
F-type H+-transporting ATPase subunit b (ATPeF0B, ATP5F1, K02127): human ATP5PB; budding yeast ATP4
F-type H+-transporting ATPase subunit c (ATPeF0C, ATP5G, K02128): human ATP5MC1, ATP5MC2, ATP5MC3; budding yeast OLI1
F-type H+-transporting ATPase subunit 6 (ATPeF0F6, ATP5J, K02131): human ATP5PF
F-type H+-transporting ATPase subunit alpha (ATPeF1A, ATP5A1, K02132): human ATP5F1A; budding yeast ATP1
F-type H+-transporting ATPase subunit beta (ATPeF1B, ATP5B, K02133) [EC 7.1.2.2]: human ATP5F1B; budding yeast ATP2
F-type H+-transporting ATPase subunit delta (ATPeF1D, ATP5D, K02134): human ATP5F1D; budding yeast ATP16
F-type H+-transporting ATPase subunit epsilon (ATPeF1E, ATP5E, K02135): human ATP5F1E; budding yeast ATP15
F-type H+-transporting ATPase subunit gamma (ATPeF1G, ATP5C1, K02136): human ATP5F1C; budding yeast ATP3
F-type H+-transporting ATPase subunit O (ATPeF0O, ATP5O, K02137): human ATP5PO; budding yeast ATP5
F-type H+-transporting ATPase subunit d (ATPeF0D, ATP5H, K02138): human ATP5PD; budding yeast ATP7
apoptosis regulator BAX (BAX, K02159): human BAX
caspase 3 (CASP3, K02187) [EC 3.4.22.56]: human CASP3
cytochrome c oxidase subunit 1 (COX1, K02256) [EC 7.1.1.9]: human MT-CO1; budding yeast COX1, AI4, AI5_ALPHA
cytochrome c oxidase subunit 2 (COX2, K02261): human MT-CO2; budding yeast COX2
cytochrome c oxidase subunit 3 (COX3, K02262): human MT-CO3; budding yeast COX3
cytochrome c oxidase subunit 4 (COX4, K02263): human COX4I1, COX4I2; budding yeast COX5B, COX5A
cytochrome c oxidase subunit 5a (COX5A, K02264): human COX5A; budding yeast COX6
cytochrome c oxidase subunit 5b (COX5B, K02265): human COX5B; budding yeast COX4
cytochrome c oxidase subunit 6a (COX6A, K02266): human COX6A1, COX6A2; budding yeast COX13
cytochrome c oxidase subunit 6b (COX6B, K02267): human COX6B2, COX6B1; budding yeast COX12
cytochrome c oxidase subunit 6c (COX6C, K02268): human COX6C
cytochrome c oxidase subunit 7a (COX7A, K02270): human COX7A1, COX7A2, COX7A2L
cytochrome c oxidase subunit 7b (COX7B, K02271): human COX7B, COX7B2
cytochrome c oxidase subunit 7c (COX7C, K02272): human COX7C; budding yeast COX8
cytochrome c oxidase subunit 8 (COX8, K02273): human COX8A, COX8C
20S proteasome subunit alpha 6 (PSMA1, K02725) [EC 3.4.25.1]: human PSMA1; budding yeast PRE5
20S proteasome subunit alpha 2 (PSMA2, K02726) [EC 3.4.25.1]: human PSMA2; budding yeast PRE8
20S proteasome subunit alpha 7 (PSMA3, K02727) [EC 3.4.25.1]: human PSMA3; budding yeast PRE10
20S proteasome subunit alpha 3 (PSMA4, K02728) [EC 3.4.25.1]: human PSMA4; budding yeast PRE9
20S proteasome subunit alpha 5 (PSMA5, K02729) [EC 3.4.25.1]: human PSMA5; budding yeast PUP2
20S proteasome subunit alpha 1 (PSMA6, K02730) [EC 3.4.25.1]: human PSMA6; budding yeast SCL1
20S proteasome subunit alpha 4 (PSMA7, K02731) [EC 3.4.25.1]: human PSMA8, PSMA7; budding yeast PRE6
20S proteasome subunit beta 6 (PSMB1, K02732) [EC 3.4.25.1]: human PSMB1; budding yeast PRE7
20S proteasome subunit beta 4 (PSMB2, K02734) [EC 3.4.25.1]: human PSMB2; budding yeast PRE1
20S proteasome subunit beta 3 (PSMB3, K02735) [EC 3.4.25.1]: human PSMB3; budding yeast PUP3
20S proteasome subunit beta 7 (PSMB4, K02736) [EC 3.4.25.1]: human PSMB4; budding yeast PRE4
20S proteasome subunit beta 5 (PSMB5, K02737) [EC 3.4.25.1]: human PSMB5; budding yeast PRE2
20S proteasome subunit beta 1 (PSMB6, K02738) [EC 3.4.25.1]: human PSMB6; budding yeast PRE3
20S proteasome subunit beta 2 (PSMB7, K02739) [EC 3.4.25.1]: human PSMB7; budding yeast PUP1
DNA-directed RNA polymerase II subunit RPB1 (RPB1, POLR2A, K03006) [EC 2.7.7.6]: human POLR2A; budding yeast RPO21
DNA-directed RNA polymerases I, II, and III subunit RPABC5 (RPABC5, RPB10, K03007): human POLR2L; budding yeast RPB10
DNA-directed RNA polymerase II subunit RPB11 (RPB11, POLR2J, K03008): human POLR2J2, POLR2J, POLR2J3; budding yeast RPB11
DNA-directed RNA polymerases I, II, and III subunit RPABC4 (RPABC4, RPB12, K03009): human POLR2K; budding yeast RPC10
DNA-directed RNA polymerase II subunit RPB2 (RPB2, POLR2B, K03010) [EC 2.7.7.6]: human POLR2B; budding yeast RPB2
DNA-directed RNA polymerase II subunit RPB3 (RPB3, POLR2C, K03011): human POLR2C; budding yeast RPB3
DNA-directed RNA polymerase II subunit RPB4 (RPB4, POLR2D, K03012): human POLR2D; budding yeast RPB4
DNA-directed RNA polymerases I, II, and III subunit RPABC1 (RPABC1, RPB5, K03013): human POLR2E; budding yeast RPB5
DNA-directed RNA polymerases I, II, and III subunit RPABC2 (RPABC2, RPB6, K03014): human POLR2F; budding yeast RPO26
DNA-directed RNA polymerase II subunit RPB7 (RPB7, POLR2G, K03015): human POLR2G; budding yeast RPB7
DNA-directed RNA polymerases I, II, and III subunit RPABC3 (RPABC3, RPB8, K03016): human POLR2H; budding yeast RPB8
DNA-directed RNA polymerase II subunit RPB9 (RPB9, POLR2I, K03017): human POLR2I; budding yeast RPB9
26S proteasome regulatory subunit N1 (PSMD2, RPN1, K03028): human PSMD2; budding yeast RPN1
26S proteasome regulatory subunit N10 (PSMD4, RPN10, K03029): human PSMD4; budding yeast RPN10
26S proteasome regulatory subunit N11 (PSMD14, RPN11, K03030): human PSMD14; budding yeast RPN11
26S proteasome regulatory subunit N12 (PSMD8, RPN12, K03031): human PSMD8; budding yeast RPN12
26S proteasome regulatory subunit N2 (PSMD1, RPN2, K03032): human PSMD1; budding yeast RPN2
26S proteasome regulatory subunit N3 (PSMD3, RPN3, K03033): human PSMD3; budding yeast RPN3
26S proteasome regulatory subunit N5 (PSMD12, RPN5, K03035): human PSMD12; budding yeast RPN5
26S proteasome regulatory subunit N6 (PSMD11, RPN6, K03036): human PSMD11; budding yeast RPN6
26S proteasome regulatory subunit N7 (PSMD6, RPN7, K03037): human PSMD6; budding yeast RPN7
26S proteasome regulatory subunit N8 (PSMD7, RPN8, K03038): human PSMD7; budding yeast RPN8
26S proteasome regulatory subunit N9 (PSMD13, RPN9, K03039): human PSMD13; budding yeast RPN9
26S proteasome regulatory subunit T1 (PSMC2, RPT1, K03061): human PSMC2; budding yeast RPT1
26S proteasome regulatory subunit T2 (PSMC1, RPT2, K03062): human PSMC1; budding yeast RPT2
26S proteasome regulatory subunit T3 (PSMC4, RPT3, K03063): human PSMC4; budding yeast RPT3
26S proteasome regulatory subunit T4 (PSMC6, RPT4, K03064): human PSMC6; budding yeast RPT4
26S proteasome regulatory subunit T5 (PSMC3, RPT5, K03065): human PSMC3; budding yeast RPT5
26S proteasome regulatory subunit T6 (PSMC5, RPT6, K03066): human PSMC5; budding yeast RPT6
transcription initiation factor TFIID TATA-box-binding protein (TBP, tbp, K03120): human TBPL2, TBP, TBPL1; budding yeast SPT15
transcription initiation factor TFIID subunit 4 (TAF4, K03129): human TAF4, TAF4B
TNF receptor-associated factor 2 (TRAF2, K03173) [EC 2.3.2.27]: human TRAF2
NADH-ubiquinone oxidoreductase chain 1 (ND1, K03878) [EC 7.1.1.2]: human MT-ND1
NADH-ubiquinone oxidoreductase chain 2 (ND2, K03879) [EC 7.1.1.2]: human MT-ND2
NADH-ubiquinone oxidoreductase chain 3 (ND3, K03880) [EC 7.1.1.2]: human MT-ND3
NADH-ubiquinone oxidoreductase chain 4 (ND4, K03881) [EC 7.1.1.2]: human MT-ND4
NADH-ubiquinone oxidoreductase chain 4L (ND4L, K03882) [EC 7.1.1.2]: human MT-ND4L
NADH-ubiquinone oxidoreductase chain 5 (ND5, K03883) [EC 7.1.1.2]: human MT-ND5
NADH-ubiquinone oxidoreductase chain 6 (ND6, K03884) [EC 7.1.1.2]: human MT-ND6
NADH dehydrogenase (ubiquinone) Fe-S protein 1 (NDUFS1, K03934) [EC 7.1.1.2]: human NDUFS1
NADH dehydrogenase (ubiquinone) Fe-S protein 2 (NDUFS2, K03935) [EC 7.1.1.2]: human NDUFS2
NADH dehydrogenase (ubiquinone) Fe-S protein 3 (NDUFS3, K03936) [EC 7.1.1.2]: human NDUFS3
NADH dehydrogenase (ubiquinone) Fe-S protein 4 (NDUFS4, K03937): human NDUFS4
NADH dehydrogenase (ubiquinone) Fe-S protein 5 (NDUFS5, K03938): human NDUFS5
NADH dehydrogenase (ubiquinone) Fe-S protein 6 (NDUFS6, K03939): human NDUFS6
NADH dehydrogenase (ubiquinone) Fe-S protein 7 (NDUFS7, K03940) [EC 7.1.1.2]: human NDUFS7
NADH dehydrogenase (ubiquinone) Fe-S protein 8 (NDUFS8, K03941) [EC 7.1.1.2]: human NDUFS8
NADH dehydrogenase (ubiquinone) flavoprotein 1 (NDUFV1, K03942) [EC 7.1.1.2]: human NDUFV1
NADH dehydrogenase (ubiquinone) flavoprotein 2 (NDUFV2, K03943) [EC 7.1.1.2]: human NDUFV2
NADH dehydrogenase (ubiquinone) flavoprotein 3 (NDUFV3, K03944): human NDUFV3
NADH dehydrogenase (ubiquinone) 1 alpha subcomplex subunit 1 (NDUFA1, K03945): human NDUFA1
NADH dehydrogenase (ubiquinone) 1 alpha subcomplex subunit 2 (NDUFA2, K03946): human NDUFA2
NADH dehydrogenase (ubiquinone) 1 alpha subcomplex subunit 3 (NDUFA3, K03947): human NDUFA3
NADH dehydrogenase (ubiquinone) 1 alpha subcomplex subunit 4 (NDUFA4, K03948): human 107984365, COXFA4, COXFA4L2
NADH dehydrogenase (ubiquinone) 1 alpha subcomplex subunit 5 (NDUFA5, K03949): human NDUFA5
NADH dehydrogenase (ubiquinone) 1 alpha subcomplex subunit 6 (NDUFA6, K03950): human NDUFA6
NADH dehydrogenase (ubiquinone) 1 alpha subcomplex subunit 7 (NDUFA7, K03951): human NDUFA7
NADH dehydrogenase (ubiquinone) 1 alpha subcomplex subunit 8 (NDUFA8, K03952): human NDUFA8
NADH dehydrogenase (ubiquinone) 1 alpha subcomplex subunit 9 (NDUFA9, K03953): human NDUFA9
NADH dehydrogenase (ubiquinone) 1 alpha subcomplex subunit 10 (NDUFA10, K03954): human NDUFA10
NADH dehydrogenase (ubiquinone) 1 alpha/beta subcomplex 1, acyl-carrier protein (NDUFAB1, K03955): human NDUFAB1; budding yeast ACP1
NADH dehydrogenase (ubiquinone) 1 alpha subcomplex subunit 11 (NDUFA11, K03956): human NDUFA11
NADH dehydrogenase (ubiquinone) 1 beta subcomplex subunit 1 (NDUFB1, K03957): human NDUFB1
NADH dehydrogenase (ubiquinone) 1 beta subcomplex subunit 2 (NDUFB2, K03958): human NDUFB2
NADH dehydrogenase (ubiquinone) 1 beta subcomplex subunit 3 (NDUFB3, K03959): human NDUFB3
NADH dehydrogenase (ubiquinone) 1 beta subcomplex subunit 4 (NDUFB4, K03960): human NDUFB4
NADH dehydrogenase (ubiquinone) 1 beta subcomplex subunit 5 (NDUFB5, K03961): human NDUFB5
NADH dehydrogenase (ubiquinone) 1 beta subcomplex subunit 6 (NDUFB6, K03962): human NDUFB6
NADH dehydrogenase (ubiquinone) 1 beta subcomplex subunit 7 (NDUFB7, K03963): human NDUFB7
NADH dehydrogenase (ubiquinone) 1 beta subcomplex subunit 8 (NDUFB8, K03964): human NDUFB8
NADH dehydrogenase (ubiquinone) 1 beta subcomplex subunit 9 (NDUFB9, K03965): human NDUFB9
NADH dehydrogenase (ubiquinone) 1 beta subcomplex subunit 10 (NDUFB10, K03966): human NDUFB10
NADH dehydrogenase (ubiquinone) 1 subunit C1 (NDUFC1, K03967): human NDUFC1
NADH dehydrogenase (ubiquinone) 1 subunit C2 (NDUFC2, K03968): human NDUFC2-KCTD14, NDUFC2
brain-derived neurotrophic factor (BDNF, K04355): human BDNF
caspase 8 (CASP8, K04398) [EC 3.4.22.61]: human CASP8
caspase 9 (CASP9, K04399) [EC 3.4.22.62]: human CASP9
mitogen-activated protein kinase kinase kinase 10 (MAP3K10, MLK2, K04418) [EC 2.7.11.25]: human MAP3K10
mitogen-activated protein kinase kinase kinase 5 (MAP3K5, ASK1, K04426) [EC 2.7.11.25]: human MAP3K5
mitogen-activated protein kinase kinase 7 (MAP2K7, MKK7, K04431) [EC 2.7.12.2]: human MAP2K7
mitogen-activated protein kinase 8/9/10 (c-Jun N-terminal kinase) (JNK, K04440) [EC 2.7.11.24]: human MAPK8, MAPK9, MAPK10
tumor protein p53 (TP53, P53, K04451): human TP53
E1A/CREB-binding protein (EP300, CREBBP, K04498) [EC 2.3.1.48]: human CREBBP, EP300
huntingtin (HD, K04533): human HTT
huntingtin interacting protein 1 (HIP1, K04559): human HIP1
syntaxin 1A (STX1A, K04560): human STX1A
superoxide dismutase, Fe-Mn family (SOD2, K04564) [EC 1.15.1.1]: human SOD2; budding yeast MRP1, SOD2, RSM26; E. coli sodB, sodA
superoxide dismutase, Cu-Zn family (SOD1, K04565) [EC 1.15.1.1]: human SOD1; budding yeast SOD1; E. coli sodC
metabotropic glutamate receptor 5 (GRM5, K04604): human GRM5
guanine nucleotide-binding protein G(q) subunit alpha (GNAQ, K04634): human GNAQ
intraflagellar transport protein 57 (IFT57, HIPPI, K04638): human IFT57
clathrin light chain A (CLTA, LCA, K04644): human CLTA
clathrin light chain B (CLTB, LCB, K04645): human CLTB
clathrin heavy chain (CLTC, K04646): human CLTC, CLTCL1; budding yeast CHC1
huntingtin-associated protein 1 (HAP1, K04647): human HAP1
dynactin 1 (DCTN1, K04648): human DCTN1; budding yeast NIP100
transcription factor Sp1 (SP1, K04684): human SP1
voltage-dependent calcium channel N type alpha-1B (CACNA1B, CAV2.2, K04849): human CACNA1B
inositol 1,4,5-triphosphate receptor type 1 (ITPR1, K04958): human ITPR1
potassium inwardly-rectifying channel subfamily J member 10 (KCNJ10, KIR4.1, K05003): human KCNJ10
glutamate receptor 1 (GRIA1, K05197): human GRIA1
glutamate receptor 2 (GRIA2, K05198): human GRIA2
glutamate receptor 3 (GRIA3, K05199): human GRIA3
glutamate receptor 4 (GRIA4, K05200): human GRIA4
glutamate receptor ionotropic, NMDA 1 (GRIN1, K05208): human GRIN1
glutamate receptor ionotropic, NMDA 2B (GRIN2B, K05210): human GRIN2B
solute carrier family 1 (glial high affinity glutamate transporter), member 2 (SLC1A2, EAAT2, K05613): human SLC1A2
solute carrier family 1 (glial high affinity glutamate transporter), member 3 (SLC1A3, EAAT1, K05614): human SLC1A3
transglutaminase 2 (TGM2, K05625) [EC 2.3.2.13]: human TGM2
phosphatidylinositol phospholipase C, beta (PLCB, K05858) [EC 3.1.4.11]: human PLCB1, PLCB2, PLCB3, PLCB4
voltage-dependent anion channel protein 1 (VDAC1, K05862): human VDAC1
solute carrier family 25 (mitochondrial adenine nucleotide translocator), member 4/5/6/31 (SLC25A4S, ANT, K05863): human SLC25A4, SLC25A5, SLC25A6, SLC25A31; budding yeast PET9, AAC3, AAC1
cyclic AMP-responsive element-binding protein 1 (CREB1, K05870): human CREB1
histone deacetylase 1/2 (HDAC1_2, K06067) [EC 3.5.1.98]: human HDAC1, HDAC2; budding yeast RPD3
26S proteasome regulatory subunit N13 (RPN13, K06691): human ADRM1; budding yeast RPN13
26S proteasome regulatory subunit N4 (PSMD9, RPN4, K06693): human PSMD9; budding yeast NAS2
alpha peroxisome proliferator-activated receptor gamma coactivator 1-alpha (PPARGC1A, PGC1A, K07202): human PPARGC1A
serine/threonine-protein kinase mTOR (MTOR, FRAP, K07203) [EC 2.7.11.1]: human MTOR; budding yeast TOR1, TOR2
tubulin alpha (TUBA, K07374): human TUBA1B, TUBA3E, TUBA3D, TUBA8, TUBA4A, TUBA3C, TUBA1A, TUBAL3, TUBA4B, TUBA1C; budding yeast TUB1, TUB3
tubulin beta (TUBB, K07375): human TUBB3, TUBB4A, TUBB4B, 124908013, 124908015, 124908041, TUBB, TUBB8B, TUBB8, TUBB2B, TUBB2A, TUBB1, TUBB6; budding yeast TUB2
serine/threonine-protein kinase ULK2 (ULK2, ATG1, K08269) [EC 2.7.11.1]: human ULK3, ULK1, ULK2; budding yeast ATG1
autophagy-related protein 13 (ATG13, K08331): human ATG13; budding yeast ATG13
phosphoinositide-3-kinase, regulatory subunit 4 (PIK3R4, VPS15, K08333) [EC 2.7.11.1]: human PIK3R4; budding yeast VPS15
beclin (BECN, VPS30, K08334): human BECN2, BECN1; budding yeast VPS30
peroxisome proliferator-activated receptor gamma (NR1C3, PPARG, K08530): human PPARG
cytochrome c (CYC, K08738): human CYCS; budding yeast CYC7, CYC1
solute carrier family 25 (mitochondrial uncoupling protein), member 7 (UCP1, SLC25A7, K08769): human UCP1
serine/threonine-protein kinase/endoribonuclease IRE1 (ERN1, K08852) [EC 2.7.11.1, 3.1.26.-]: human ERN1; budding yeast IRE1
cyclic AMP-responsive element-binding protein 5 (CREB5, CREBPA, K09047): human CREB5
cyclic AMP-responsive element-binding protein 3 (CREB3, K09048): human CREB3, CREB3L4, CREB3L2, CREB3L3, CREB3L1
RE1-silencing transcription factor (REST, K09222): human REST
peptidyl-prolyl isomerase F (cyclophilin D) (PPIF, K09565) [EC 5.2.1.8]: human PPIF
Bcl-2-binding component 3 (BBC3, PUMA, K10132): human BBC3
kinesin family member 5 (plus-end-directed kinesin ATPase) (KIF5, K10396) [EC 5.6.1.3]: human KIF5A, KIF5B, KIF5C; budding yeast SMY1
kinesin light chain (KLC, K10407): human KLC3, KLC1, KLC2, KLC4
dynein axonemal heavy chain (DNAH, K10408): human DNAH14, DNAH2, DNAH5, DNAH6, DNAH8, DNAH9, DNAH10, DNAH12, DNAH1, DNAH3, DNAH7, DNAH17, DNAH11
dynein axonemal intermediate chain 1 (DNAI1, K10409): human DNAI1
dynein axonemal light intermediate chain 1 (DNALI, K10410): human DNALI1
dynein axonemal light chain 1 (DNAL1, K10411): human DNAL1
dynein axonemal light chain 4 (DNAL4, K10412): human DNAL4
dynactin 2 (DCTN2, K10424): human DCTN2
dynactin 3 (DCTN3, K10425): human DCTN3
dynactin 4 (DCTN4, K10426): human DCTN4
dynactin 5 (DCTN5, K10427): human DCTN5
dynactin 6 (DCTN6, K10428): human DCTN6
26 proteasome complex subunit DSS1 (SHFM1, DSS1, K10881): human SEM1; budding yeast SEM1
dynein axonemal intermediate chain 2 (DNAI2, K11143): human DNAI2
NADH dehydrogenase (ubiquinone) 1 beta subcomplex subunit 11 (NDUFB11, K11351): human NDUFB11
NADH dehydrogenase (ubiquinone) 1 alpha subcomplex subunit 12 (NDUFA12, K11352): human NDUFA12
NADH dehydrogenase (ubiquinone) 1 alpha subcomplex subunit 13 (NDUFA13, K11353): human NDUFA13
paired amphipathic helix protein Sin3a (SIN3A, K11644): human SIN3A; budding yeast SIN3
AP-2 complex subunit alpha (AP2A, K11824): human AP2A1, AP2A2; budding yeast APL3
AP-2 complex subunit beta-1 (AP2B1, K11825): human AP2B1; budding yeast APL1
AP-2 complex subunit mu-1 (AP2M1, K11826): human AP2M1; budding yeast APM4
AP-2 complex subunit sigma-1 (AP2S1, K11827): human AP2S1; budding yeast APS2
discs large protein 4 (DLG4, PSD95, K11828): human DLG4
REST corepressor 1 (RCOR1, COREST, K11829): human RCOR1
transcription factor A, mitochondrial (TFAM, MTTFA, K11830): human TFAM
nuclear respiratory factor 1 (NRF1, K11831): human NRF1
voltage-dependent anion channel protein 2 (VDAC2, K15040): human VDAC2; budding yeast POR2, POR1
voltage-dependent anion channel protein 3 (VDAC3, K15041): human VDAC3
centractin (ACTR1, ARP1, K16575): human ACTR1B, ACTR1A; budding yeast ARP1
actin-related protein 10 (ACTR10, ARP11, K16576): human ACTR10
RB1-inducible coiled-coil protein 1 (RB1CC1, K17589): human RB1CC1
beclin 1-associated autophagy-related key regulator (ATG14L, ATG14, K17889): human ATG14
autophagy-related protein 2 (ATG2, K17906): human ATG2A, ATG2B; budding yeast ATG2
autophagy-related protein 18 (WIPI1_2, ATG18, K17908): human WIPI2, WIPI1; budding yeast ATG18, ATG21
activating molecule in BECN1-regulated autophagy protein 1 (AMBRA1, K17985): human AMBRA1
autophagy-related protein 101 (ATG101, K19730): human ATG101
nuclear receptor-binding factor 2 (NRBF2, K21246): human NRBF2
serine/threonine-protein kinase ULK1 (ULK1, K21357) [EC 2.7.11.1]: human ULK1

[Compounds]
L-Glutamate (C00025)
Calcium cation (C00076)
Potassium cation (C00238)
D-myo-Inositol 1,4,5-trisphosphate (C01245)
Sodium cation (C01330)
1-Phosphatidyl-1D-myo-inositol 3-phosphate (C04549)

Name of this pathway: Huntington disease
KEGG reference pathway map05016
Class: Human Diseases > Neurodegenerative disease

Huntington disease (HD) is an autosomal-dominant neurodegenerative disorder that primarily affects medium spiny striatal neurons (MSN). The symptoms are choreiform, involuntary movements, personality changes and dementia. HD is caused by a CAG repeat expansion in the IT15 gene, which results in a long stretch of polyglutamine (polyQ) close to the amino-terminus of the HD protein huntingtin (Htt). Mutant Htt (mHtt) has effects both in the cytoplasm and in the nucleus. Full-length huntingtin is cleaved by proteases in the cytoplasm, leading to the formation of cytoplasmic and neuritic aggregates. mHtt also alters vesicular transport and recycling, causes cytosolic and mitochondrial Ca2+  overload, triggers endoplasmic reticulum stress through proteasomal dysfunction, and impairs autophagy function, increasing neuronal death susceptibility. N-terminal fragments containing the polyQ strech translocate to the nucleus where they impair transcription and induce neuronal death.

[Network elements (human)]
Mutation-caused aberrant Htt to retrograde axonal transport (N00977)
Mutation-caused aberrant Htt to anterograde axonal transport (N00979)
Mutation-caused aberrant Htt to REST-mediated transcriptional repression (N00980)
Mutation-caused aberrant Htt to CREB-mediated transcription (N00981)
Mutation-caused aberrant Htt to p53-mediated transcription (N00982)
Mutation-caused aberrant Htt to extrinsic apoptotic pathway (N00983)
Mutation-caused aberrant Htt to mGluR5-Ca2+ -apoptotic pathway (N00985)
Mutation-caused aberrant Htt to VGCC-Ca2+ -apoptotic pathway (N00986)
Mutation-caused aberrant Htt to transport of calcium (N00987)
Mutation-caused aberrant Htt to electron transfer in Complex II (N00989)
Mutation-caused aberrant Htt to electron transfer in Complex III (N00991)
Mutation-caused aberrant Htt to TNF-JNK signaling pathway (N00992)
Mutation-caused aberrant Htt to autophagy-vesicle nucleation (N00993)
Mutation-caused aberrant Htt to 26S proteasome-mediated protein degradation (N01061)

[Diseases]
Huntington disease (H00059)

[Related pathways]
Oxidative phosphorylation (map00190)
RNA polymerase (map03020)
Basal transcription factors (map03022)
Proteasome (map03050)
Calcium signaling pathway (map04020)
p53 signaling pathway (map04115)
Autophagy - animal (map04140)
Protein processing in endoplasmic reticulum (map04141)
Endocytosis (map04144)
Apoptosis (map04210)
Glutamatergic synapse (map04724)

[References]
Landles C and Bates GP. Huntingtin and the molecular pathogenesis of Huntington's disease. Fourth in molecular medicine review series. EMBO Rep 5:958-63 (2004) doi:10.1038/sj.embor.7400250
Borrell-Pages M et al. Huntington's disease: from huntingtin function and dysfunction to therapeutic strategies. Cell Mol Life Sci 63:2642-60 (2006) doi:10.1007/s00018-006-6242-0
Bossy-Wetzel E et al. Mutant huntingtin and mitochondrial dysfunction. Trends Neurosci 31:609-16 (2008) doi:10.1016/j.tins.2008.09.004
Cattaneo E et al. Normal huntingtin function: an alternative approach to Huntington's disease. Nat Rev Neurosci 6:919-30 (2005) doi:10.1038/nrn1806
Bezprozvanny I and Hayden MR. Deranged neuronal calcium signaling and Huntington disease. Biochem Biophys Res Commun 322:1310-7 (2004) doi:10.1016/j.bbrc.2004.08.035
Sawa A et al. Mechanisms of neuronal cell death in Huntington's disease. Cytogenet Genome Res 100:287-95 (2003) doi:10.1159/000072864
Ross CA. Polyglutamine pathogenesis: emergence of unifying mechanisms for Huntington's disease and related disorders. Neuron 35:819-22 (2002) doi:10.1016/S0896-6273(02)00872-3
Ross CA. Huntington's disease: new paths to pathogenesis. Cell 118:4-7 (2004) doi:10.1016/j.cell.2004.06.022
Coffey ET. Nuclear and cytosolic JNK signalling in neurons. Nat Rev Neurosci 15:285-99 (2014) doi:10.1038/nrn3729
Morfini GA et al. Pathogenic huntingtin inhibits fast axonal transport by activating JNK3 and phosphorylating kinesin. Nat Neurosci 12:864-71 (2009) doi:10.1038/nn.2346
Kumar P et al. Ion Channels in Neurological Disorders. Adv Protein Chem Struct Biol 103:97-136 (2016) doi:10.1016/bs.apcsb.2015.10.006
Proft J and Weiss N. Rectifying rectifier channels in Huntington disease. Commun Integr Biol 7:e29410 (2014) doi:10.4161/cib.29410
Tang TS et al. Disturbed Ca2+ signaling and apoptosis of medium spiny neurons in Huntington's disease. Proc Natl Acad Sci U S A 102:2602-7 (2005) doi:10.1073/pnas.0409402102
Mackay JP et al. Cause or compensation?-Altered neuronal Ca(2+) handling in Huntington's disease. CNS Neurosci Ther 24:301-310 (2018) doi:10.1111/cns.12817
Mattson MP. Accomplices to neuronal death. Nature 415:377-9 (2002) doi:10.1038/415377a
McGill JK and Beal MF. PGC-1alpha, a new therapeutic target in Huntington's disease? Cell 127:465-8 (2006) doi:10.1016/j.cell.2006.10.023
Intihar TA et al. Mitochondrial Dysfunction in Huntington's Disease; Interplay Between HSF1, p53 and PGC-1alpha Transcription Factors. Front Cell Neurosci 13:103 (2019) doi:10.3389/fncel.2019.00103
La Spada AR and Morrison RS. The power of the dark side: Huntington's disease protein and p53 form a deadly alliance. Neuron 47:1-3 (2005) doi:10.1016/j.neuron.2005.06.023
Lesort M et al. Does tissue transglutaminase play a role in Huntington's disease? Neurochem Int 40:37-52 (2002) doi:10.1016/S0197-0186(01)00059-6
Bae BI et al. p53 mediates cellular dysfunction and behavioral abnormalities in Huntington's disease. Neuron 47:29-41 (2005) doi:10.1016/j.neuron.2005.06.005
Li SH et al. Interaction of Huntington disease protein with transcriptional activator Sp1. Mol Cell Biol 22:1277-87 (2002) doi:10.1128/MCB.22.5.1277-1287.2002
Vidal RL et al. Targeting autophagy in neurodegenerative diseases. Trends Pharmacol Sci 35:583-91 (2014) doi:10.1016/j.tips.2014.09.002
Shibata M et al. Regulation of intracellular accumulation of mutant Huntingtin by Beclin 1. J Biol Chem 281:14474-85 (2006) doi:10.1074/jbc.M600364200
PubMed ids linked to this entry: 11738471, 11807533, 11839795, 12372277, 14526190, 15242639, 15336977, 15459747, 15695335, 15996541, 15996546, 16288298, 16522639, 17041811, 17081970, 18951640, 19525941, 24739785, 25191533, 25270767, 26920688, 29427371, 30941017
